8-O-methylfusarubin biosynthesis

13 reactions in ModelSEED biochemistry, ordered through shared intermediates.

1. unnamed reaction (rxn42164): 8-O-methylanhydrofusarubinlactol => 8-O-methyl-fusarubinlactone
2. unnamed reaction (rxn47110): 8-O-methyl-fusarubinlactone => H+ + 8-O-methyl-13-carboxynorjavanicin
3. unnamed reaction (rxn42592): 8-O-methyl-13-carboxynorjavanicin => CO2 + 8-O-methyl-13-hydroxynorjavanicin
4. unnamed reaction (rxn45430): 8-O-methylfusarubin => 8-O-methylfusarubin alcohol
5. unnamed reaction (rxn43162): 8-O-methylfusarubin alcohol => 8-O-methyl-5,10-dihydroxy-fusarubinaldehdye
6. unnamed reaction (rxn46838): Acetyl-CoA + 5 H+ + 6 Malonyl-CoA + ACP <=> 7 CoA + 6 CO2 + CPD-18195
7. unnamed reaction (rxn45650): 2 H+ + NADH-P-OR-NOP + CPD-18195 <=> 2 H2O + ACP + NAD-P-OR-NOP + 3-acetonyl-1,6,8-trihydroxy-2-naphthaldehyde
8. unnamed reaction (rxn43785): S-Adenosyl-L-methionine + 3-acetonyl-1,6,8-trihydroxy-2-naphthaldehyde <=> S-Adenosyl-homocysteine + H+ + fusarubinaldehyde
9. unnamed reaction (rxn42274): S-Adenosyl-L-methionine + fusarubinaldehyde <=> S-Adenosyl-homocysteine + H+ + 8-O-methylfusarubinaldehyde
10. unnamed reaction (rxn47714): NADPH + O2 + H+ + 8-O-methylfusarubinaldehyde => H2O + NADP + 8-O-methyl-5-hydroxy-fusarubinaldehyde
11. unnamed reaction (rxn48043): NADPH + O2 + H+ + 8-O-methyl-5-hydroxy-fusarubinaldehyde => H2O + NADP + 8-O-methyl-5,10-dihydroxy-fusarubinaldehdye
12. unnamed reaction (rxn45794): 8-O-methylfusarubin alcohol => 2 H+ + 8-O-methylnectriafurone
13. unnamed reaction (rxn48003): 8-O-methylfusarubinaldehyde => 8-O-methyl-13-carboxynorjavanicin

Classes: Polyketide Biosynthesis; Secondary Metabolite Biosynthesis